phenylacetaldoxime dehydratase
Rhea reaction RHEA:20069

Enzyme classification: EC 4.8.1.4, phenylacetaldoxime dehydratase
Equation: (Z)-phenylacetaldehyde oxime = phenylacetonitrile + H2O
Left side:
- (Z)-phenylacetaldehyde oxime: CHEBI:50723; formula C8H9NO, charge 0; SMILES O/N=C\Cc1ccccc1
Right side:
- phenylacetonitrile: CHEBI:25979; formula C8H7N, charge 0; SMILES N#CCc1ccccc1
- H2O [water]: CHEBI:15377; formula H2O, charge 0; SMILES O
Reaction SMILES (left to right): O/N=C\CC1=CC=CC=C1>>N#CCC1=CC=CC=C1.[H]O[H]
Status: approved, chemically balanced.
Gene Ontology function: GO:0018814 phenylacetaldoxime dehydratase activity
Cross-references: MetaCyc 4.99.1.7-RXN; KEGG R07638
Comment: RHEA:20069 part of RHEA:52156 This reaction is also a stand-alone reaction

Enzymes curated in Swiss-Prot (1 proteins, 1 organisms):
- Bacillus sp. (strain OxB-1): oxd, Phenylacetaldoxime dehydratase (P82604; physiological direction left-to-right; experimental; PMID:10651646)

Literature: PMID:25015725, PMID:15596434, PMID:10651646
